Organism: Homo sapiens

Complexes listed under this subunit:
1. [this subunit] x2 [PDB; PDB:2oju]

Subunit: PPIL3